Dizocilpine Maleate (part 1 of 2)
Rattus norvegicus, Comparative Toxicogenomics Database, MeSH D016291

Dizocilpine Maleate results in increased expression of protein:
- Ahcyl2, Aldoc, Gapdh, Nme1, Nsf, Tpi1 (PMID 21297352)
- Bax (PMID 25937004)
- Src (PMID 11249956)

Dizocilpine Maleate results in increased expression of mRNA:
- Dlg1, Dlg4, Prkcg (PMID 11169168)
- Fgf2 (PMID 9832142)
- Fos (PMID 12401322)
- Grin1 (PMID 25937004)
- Src (PMID 11249956)

Dizocilpine Maleate results in decreased expression of mRNA:
- Cck, Sst (PMID 16567023)
- Grin2b, Grin2c (PMID 11169168)
- Bdnf (PMID 8247360)
- Fos (PMID 12807422)

Dizocilpine Maleate results in decreased expression of protein:
- Cck, Sst (PMID 16567023)
- Fos, Prl (PMID 8404677)
- Bcl2 (PMID 10859492)

Dizocilpine Maleate results in increased phosphorylation of protein:
- Creb1, Gsk3b (PMID 15877933)
- Grin2a (PMID 11249956)

Dizocilpine Maleate affects the expression of mRNA:
- Bdnf (PMID 8405262)

Dizocilpine Maleate results in increased expression of protein modified form:
- Casp3 (PMID 25937004)

Dizocilpine Maleate results in decreased phosphorylation of protein:
- Creb1 (PMID 14622123)

Dizocilpine Maleate results in decreased activity of protein:
- Faah (PMID 17591864)

Dizocilpine Maleate binds to protein:
- Grin1 (PMID 31202911)

Dizocilpine Maleate results in increased activity of protein:
- Src (PMID 11249956)

Interactions in context:
- Dizocilpine Maleate inhibits the reaction [Tetrachlorodibenzodioxin promotes the reaction [AHR protein binds to CYP1A1 promoter]] (PMID 17973980)
- Dizocilpine Maleate inhibits the reaction [Excitatory Amino Acid Agonists affects the localization of AIFM1 protein] (PMID 19201465)
- Dizocilpine Maleate inhibits the reaction [Pentylenetetrazole results in increased expression of APP mRNA] (PMID 9720974)
- Dizocilpine Maleate inhibits the reaction [Dextromethorphan results in increased expression of BAX protein] (PMID 28916251)
- Dizocilpine Maleate inhibits the reaction [Excitatory Amino Acid Agonists results in increased expression of BAX protein] (PMID 19201465)
- Dizocilpine Maleate inhibits the reaction [Cocaine results in increased phosphorylation of BCL2 protein] (PMID 19879923)
- Dizocilpine Maleate inhibits the reaction [Dextromethorphan results in decreased expression of BCL2L1 protein] (PMID 28916251)
- Dizocilpine Maleate inhibits the reaction [Pilocarpine results in increased expression of and results in increased localization of BDNF mRNA] (PMID 15282290)
- Pentobarbital inhibits the reaction [Dizocilpine Maleate affects the expression of BDNF mRNA] (PMID 8405262)
- Scopolamine inhibits the reaction [Dizocilpine Maleate affects the expression of BDNF mRNA] (PMID 8405262)
- Dizocilpine Maleate inhibits the reaction [Excitatory Amino Acid Agents promotes the reaction [CAMK2A protein binds to DRD3 protein]] (PMID 19217379)
- Dizocilpine Maleate inhibits the reaction [Tetrachlorodibenzodioxin affects the localization of CAMK4 protein] (PMID 17973980)
- Dizocilpine Maleate inhibits the reaction [D-Aspartic Acid results in increased activity of and results in increased cleavage of CASP3 protein] (PMID 30822420)
- Dizocilpine Maleate inhibits the reaction [Dextromethorphan results in increased cleavage of CASP3 protein] (PMID 28916251)
- Dizocilpine Maleate inhibits the reaction [Pilocarpine results in increased cleavage of CASP3 protein] (PMID 22824136)
- Dizocilpine Maleate inhibits the reaction [[sodium bisulfite co-treated with sodium sulfite] results in increased cleavage of CASP3 protein] (PMID 21873648)
- [bastadin 12 co-treated with Ryanodine co-treated with Dizocilpine Maleate] inhibits the reaction [tetrabromobisphenol A results in decreased activity of CAT protein] (PMID 27718046)
- Dizocilpine Maleate inhibits the reaction [ammonium acetate results in decreased activity of CAT protein] (PMID 12885441)
- Clozapine inhibits the reaction [Dizocilpine Maleate results in decreased expression of CCK mRNA] (PMID 16567023)
- Clozapine inhibits the reaction [Dizocilpine Maleate results in decreased expression of CCK protein] (PMID 16567023)
- Dizocilpine Maleate inhibits the reaction [Quinolinic Acid results in decreased activity of CHAT protein] (PMID 2976130)
- Dizocilpine Maleate inhibits the reaction [2,3,4,5-Tetrahydro-7,8-dihydroxy-1-phenyl-1H-3-benzazepine results in increased phosphorylation of CREB1 protein] (PMID 14622123)
- Dizocilpine Maleate inhibits the reaction [Dopamine results in increased phosphorylation of CREB1 protein] (PMID 14622123)
- Dizocilpine Maleate inhibits the reaction [Tetrachlorodibenzodioxin promotes the reaction [CREB1 protein binds to CYP1A1 promoter]] (PMID 17973980)
- Dizocilpine Maleate inhibits the reaction [Excitatory Amino Acid Agonists results in decreased expression of DNM1L protein] (PMID 25416777)
- Dizocilpine Maleate inhibits the reaction [Methamphetamine results in increased expression of DUSP1 mRNA] (PMID 11701771)
- Dizocilpine Maleate inhibits the reaction [Methamphetamine results in increased expression of DUSP6 mRNA] (PMID 11701771)
- Dizocilpine Maleate inhibits the reaction [Cocaine results in increased expression of EIF2AK3 protein] (PMID 17303341)
- Dizocilpine Maleate inhibits the reaction [Cocaine results in increased expression of ERN1 protein] (PMID 17303341)
- Dizocilpine Maleate inhibits the reaction [Cocaine results in increased expression of FOS protein] (PMID 11421588, 18822274)
- Dizocilpine Maleate inhibits the reaction [Dextroamphetamine results in increased expression of FOS mRNA] (PMID 12807422)
- Dizocilpine Maleate inhibits the reaction [Dextromethorphan results in increased expression of FOS protein] (PMID 28916251)
- Dizocilpine Maleate inhibits the reaction [Pentylenetetrazole results in increased expression of FOS protein] (PMID 11421588)
- Dizocilpine Maleate inhibits the reaction [Pilocarpine results in increased expression of FOS mRNA] (PMID 7984056)
- FOSB protein modified form results in increased susceptibility to Dizocilpine Maleate (PMID 24067299)
- Dizocilpine Maleate inhibits the reaction [[Estradiol co-treated with Progesterone] results in increased expression of GAL mRNA] (PMID 8730651)
- Dizocilpine Maleate inhibits the reaction [Kainic Acid results in increased expression of GAP43 mRNA] (PMID 8774942)
- Dizocilpine Maleate inhibits the reaction [diphenylditelluride results in decreased phosphorylation of GFAP protein] (PMID 21863293)
- Dizocilpine Maleate inhibits the reaction [Cocaine results in increased expression of GRIA1 protein] (PMID 11801363)
- Dizocilpine Maleate inhibits the reaction [Cocaine results in increased expression of GRIN1 protein] (PMID 11801363)
- Dizocilpine Maleate inhibits the reaction [Folic Acid deficiency results in increased expression of GRIN1 protein] (PMID 20406136)
- Dizocilpine Maleate promotes the reaction [GRIN1 protein binds to SRC protein] (PMID 11249956)
- Dizocilpine Maleate inhibits the reaction [Folic Acid deficiency results in increased expression of GRIN2A protein] (PMID 20406136)
- Dizocilpine Maleate inhibits the reaction [Cocaine results in increased expression of GRIN2B protein] (PMID 11801363)
- Dizocilpine Maleate inhibits the reaction [Dextromethorphan results in increased expression of GRIN2B protein] (PMID 28916251)
- Dizocilpine Maleate inhibits the reaction [Cocaine results in increased expression of HSPA5 protein] (PMID 17303341)
- Dizocilpine Maleate inhibits the reaction [Ibotenic Acid results in increased expression of IL1B protein] (PMID 36925032)
- Dizocilpine Maleate inhibits the reaction [Ibotenic Acid results in increased expression of IL6 protein] (PMID 36925032)
- Dizocilpine Maleate inhibits the reaction [Ibotenic Acid results in increased expression of INHBA protein] (PMID 36925032)
- Dizocilpine Maleate inhibits the reaction [Pilocarpine results in increased expression of JUN mRNA] (PMID 7984056)
- Dizocilpine Maleate inhibits the reaction [[Oxidopamine co-treated with Levodopa] results in increased expression of JUNB mRNA] (PMID 9890435)
- Dizocilpine Maleate inhibits the reaction [Pilocarpine results in increased expression of JUNB mRNA] (PMID 7984056)
- Dizocilpine Maleate inhibits the reaction [ammonium acetate results in increased activity of MAOA protein] (PMID 12885441)
- Dizocilpine Maleate inhibits the reaction [Ammonium Chloride results in increased phosphorylation of MAPK1 protein] (PMID 11923223)
- Dizocilpine Maleate inhibits the reaction [Capsaicin results in increased phosphorylation of MAPK1 protein] (PMID 15385614)
- Dizocilpine Maleate inhibits the reaction [Ammonium Chloride results in increased phosphorylation of MAPK3 protein] (PMID 11923223)
- Dizocilpine Maleate inhibits the reaction [Capsaicin results in increased phosphorylation of MAPK3 protein] (PMID 15385614)
- Dizocilpine Maleate inhibits the reaction [D-Aspartic Acid results in decreased expression of and affects the phosphorylation of MAPT protein] (PMID 30822420)
- Dizocilpine Maleate inhibits the reaction [D-Aspartic Acid results in decreased phosphorylation of MAPT protein] (PMID 30822420)
- Dizocilpine Maleate inhibits the reaction [D-Aspartic Acid results in increased cleavage of MAPT protein] (PMID 30822420)
- Dizocilpine Maleate inhibits the reaction [Excitatory Amino Acid Agonists results in decreased expression of MFN2 protein] (PMID 25416777)
- Dizocilpine Maleate inhibits the reaction [Folic Acid deficiency results in decreased expression of MMP1 mRNA] (PMID 20406136)
- Dizocilpine Maleate inhibits the reaction [Homocysteine analog results in decreased expression of and results in decreased activity of MMP1 protein] (PMID 20406136)
- Dizocilpine Maleate inhibits the reaction [Folic Acid deficiency results in decreased expression of MMP9 mRNA] (PMID 20406136)
- Dizocilpine Maleate inhibits the reaction [Homocysteine analog results in decreased expression of MMP9 protein] (PMID 20406136)
- Dizocilpine Maleate inhibits the reaction [diphenylditelluride results in decreased phosphorylation of NEFL protein] (PMID 21863293)
- Dizocilpine Maleate inhibits the reaction [N-Methylaspartate results in decreased expression of NEFL mRNA] (PMID 31969611)
- Dizocilpine Maleate inhibits the reaction [Rotenone results in decreased expression of NEFL mRNA] (PMID 31969611)
- Dizocilpine Maleate inhibits the reaction [diphenylditelluride results in decreased phosphorylation of NEFM protein] (PMID 21863293)
- Dizocilpine Maleate inhibits the reaction [Ammonium Chloride results in increased degradation of NFKBIA protein] (PMID 11923223)
- Dizocilpine Maleate inhibits the reaction [Ammonium Chloride results in increased expression of NOS2 protein] (PMID 11923223)
- 3-oxo-1,1-diphenyltetrahydrooxazolo(3,4-a)pyrazine-7-carboxylic acid 4-fluorobenzylamide inhibits the reaction [NPS protein results in decreased activity of Dizocilpine Maleate] (PMID 21466221)
- NPS protein results in decreased activity of Dizocilpine Maleate (PMID 21466221)
- Dizocilpine Maleate inhibits the reaction [ammonium acetate results in increased expression of PARP1 protein] (PMID 15147502)
- Dizocilpine Maleate inhibits the reaction [Amphetamine results in increased expression of PENK mRNA] (PMID 12850537)
- Dizocilpine Maleate inhibits the reaction [Capsaicin results in increased secretion of POMC protein] (PMID 8925284)
- Dizocilpine Maleate promotes the reaction [Amphetamine results in increased expression of PTN mRNA] (PMID 15862925)
- Dizocilpine Maleate inhibits the reaction [bisphenol A results in increased expression of RAC1 protein] (PMID 24231043)
- Dizocilpine Maleate inhibits the reaction [Estradiol results in increased expression of RAC1 protein] (PMID 24231043)
- Dizocilpine Maleate inhibits the reaction [[Bicuculline co-treated with 4-Aminopyridine] promotes the reaction [Alitretinoin results in increased activity of RARA protein]] (PMID 15773917)
- Dizocilpine Maleate inhibits the reaction [bisphenol A results in decreased expression of RHOA protein] (PMID 24231043)
- Dizocilpine Maleate inhibits the reaction [Estradiol results in decreased expression of RHOA protein] (PMID 24231043)
- Dizocilpine Maleate inhibits the reaction [ammonium acetate results in decreased activity of SOD2 protein] (PMID 12885441)
- Dizocilpine Maleate results in increased phosphorylation of and results in increased activity of SRC protein (PMID 11249956)
- Clozapine inhibits the reaction [Dizocilpine Maleate results in decreased expression of SST mRNA] (PMID 16567023)
- Clozapine inhibits the reaction [Dizocilpine Maleate results in decreased expression of SST protein] (PMID 16567023)
- Dizocilpine Maleate inhibits the reaction [[Lithium co-treated with Pilocarpine] results in increased expression of TAC1 protein modified form] (PMID 11074153)
- Dizocilpine Maleate inhibits the reaction [Homocysteine analog results in increased expression of TIMP1 mRNA] (PMID 20406136)
- Dizocilpine Maleate inhibits the reaction [Homocysteine analog results in increased expression of TIMP1 protein] (PMID 20406136)
- Dizocilpine Maleate inhibits the reaction [diphenylditelluride results in decreased phosphorylation of VIM protein] (PMID 21863293)
- Dizocilpine Maleate inhibits the reaction [ammonium acetate affects the activity of XDH protein] (PMID 12885441)

Effects on cell and tissue processes:
- Dizocilpine Maleate results in increased activation of protein kinase B activity, in Frontal Lobe (PMID 15877933)
- Dizocilpine Maleate inhibits the reaction [Homocysteine results in increased apoptotic process], in Retinal Ganglion Cells (PMID 15046867)
- Dizocilpine Maleate results in increased apoptotic process, in Preoptic Area, Neurons (PMID 10859492)
- [Minocycline co-treated with Dizocilpine Maleate] results in decreased apoptotic process, in Retina, Cell Line (PMID 15304547)
- [Dizocilpine Maleate results in decreased response to heat] which results in decreased behavioral response to pain, in Foot (PMID 34428447)
- [Dizocilpine Maleate results in decreased response to mechanical stimulus] which results in decreased behavioral response to pain, in Foot (PMID 34428447)
- [bastadin 12 co-treated with Ryanodine co-treated with Dizocilpine Maleate] inhibits the reaction [tetrabromobisphenol A affects calcium ion homeostasis], in Cerebellum, Neurons, Cells, Cultured (PMID 27718046)
- Dizocilpine Maleate inhibits the reaction [[bastadin 12 co-treated with Ryanodine co-treated with tetrabromobisphenol A] results in increased calcium ion import], in Cerebellum, Neurons, Cells, Cultured (PMID 26215658)
- Dizocilpine Maleate inhibits the reaction [[bastadin 12 co-treated with Ryanodine] results in increased calcium ion import], in Cerebellum, Neurons, Cells, Cultured (PMID 26215658)
- Dizocilpine Maleate inhibits the reaction [bisphenol A promotes the reaction [Glutamic Acid results in increased calcium ion import]], in Hippocampus, Neurons, Cells, Cultured, Intracellular Space (PMID 30707916)
- Dizocilpine Maleate inhibits the reaction [bisphenol A promotes the reaction [N-Methylaspartate results in increased calcium ion import]], in Hippocampus, Neurons, Cells, Cultured, Intracellular Space (PMID 30707916)
- Dizocilpine Maleate inhibits the reaction [Glutamic Acid results in increased calcium ion import], in Hippocampus, Neurons, Cells, Cultured, Intracellular Space (PMID 30707916)
- Dizocilpine Maleate inhibits the reaction [Glutamic Acid results in increased calcium ion import], in Cerebellum, Neurons, Cells, Cultured (PMID 26215658)
- Dizocilpine Maleate inhibits the reaction [N-Methylaspartate results in increased calcium ion import], in Hippocampus, Neurons, Cells, Cultured, Intracellular Space (PMID 30707916)
- Dizocilpine Maleate inhibits the reaction [[Paraquat affects calcium ion import] which results in increased import of Calcium], in Hippocampus (PMID 34048864)
- Dizocilpine Maleate inhibits the reaction [tetrabromobisphenol A results in increased calcium ion import], in Cerebellum, Neurons, Cells, Cultured (PMID 26215658)
- Dizocilpine Maleate results in decreased calcium ion import, in Cerebellum, Neurons, Cells, Cultured (PMID 26215658)
- Dizocilpine Maleate inhibits the reaction [Silver analog results in increased calcium ion import across plasma membrane], in Cerebellum, Neurons, Cells, Cultured (PMID 24291493)
- Dizocilpine Maleate inhibits the reaction [perfluorooctane sulfonic acid results in increased calcium ion import into cytosol], in Cerebellum, Neurons, Cells, Cultured (PMID 30144469)
- Dizocilpine Maleate results in decreased calcium-mediated signaling, in Cerebellar Cortex, Neurons (PMID 11750908)
- [bastadin 12 co-treated with Dizocilpine Maleate co-treated with Ryanodine] promotes the reaction [Butylated Hydroxyanisole inhibits the reaction [tetrabromobisphenol A results in increased cell death]], in Cerebellum, Neurons, Cells, Cultured (PMID 27718046)
- [bastadin 12 co-treated with Dizocilpine Maleate co-treated with Ryanodine] promotes the reaction [Glutathione inhibits the reaction [tetrabromobisphenol A results in increased cell death]], in Cerebellum, Neurons, Cells, Cultured (PMID 27718046)
- [bastadin 12 co-treated with Ryanodine co-treated with Dizocilpine Maleate] inhibits the reaction [tetrabromobisphenol A results in increased cell death], in Cerebellum, Neurons, Cells, Cultured (PMID 27718046)
- Dizocilpine Maleate affects the reaction [Paraquat results in increased cell death], in Hippocampus, Neurons, Cells, Cultured (PMID 28916328)
- [Dizocilpine Maleate co-treated with 2-(2-(4-(4-nitrobenzyloxy)phenyl)ethyl)isothiourea methanesulfonate co-treated with Nifedipine] inhibits the reaction [Scorpion Venoms results in increased cell death], in Cerebellum, Neurons, Cells, Cultured (PMID 27318804)
- [Dizocilpine Maleate co-treated with 2-(2-(4-(4-nitrobenzyloxy)phenyl)ethyl)isothiourea methanesulfonate] inhibits the reaction [Scorpion Venoms results in increased cell death], in Cerebellum, Neurons, Cells, Cultured (PMID 27318804)
- Dizocilpine Maleate inhibits the reaction [3-hydroxyglutaric acid results in increased cell death], in Hippocampus, Cells, Cultured (PMID 10759157)
- Dizocilpine Maleate inhibits the reaction [Dexamethasone results in increased cell death], in Cerebellum, Neurons, Cells, Cultured (PMID 16403471)
- Dizocilpine Maleate inhibits the reaction [fenvalerate results in increased cell death], in Neurons, Cells, Cultured (PMID 26961610)
- Dizocilpine Maleate inhibits the reaction [glutaric acid results in increased cell death], in Hippocampus, Cells, Cultured (PMID 10759157)
- Dizocilpine Maleate inhibits the reaction [[Histamine co-treated with Magnesium deficiency] results in increased cell death], in Hippocampus, Neurons, Cells, Cultured (PMID 11145977)
- Dizocilpine Maleate inhibits the reaction [Methoxychlor results in increased cell death], in Neurons, Cells, Cultured (PMID 26961610)
- Dizocilpine Maleate inhibits the reaction [Oxidopamine results in increased cell death], in Hippocampus (PMID 27647473)
